Regulon: Cobalamin regulon
Organism: Pseudomonas stutzeri A1501
Source: RegPrecise 3
Regulator type: RNA regulatory element
Size: 14 genes in 2 operons
Method: comparative genomics reconstruction; positions are relative to the first gene's start codon
Biological process: Cobalamin biosynthesis
Effector: Adenosylcobalamin
Regulator family: RF00174
Regulog: Cobalamin - Pseudomonadaceae

Regulated operons:
Operon btuB1
  Element: GCGTTTTCTTATCCG... at -314 (score 98.5)
  btuB1 (PST_0846): Outer membrane vitamin B12 receptor BtuB
Operon btuB2-btuM-btuR-cbiA-bluB-btuF-cbiB-cobD-cbiP-cobU-cobT-cobC-cobS
  Element: ACCTCCGCGTCGCCT... at -373 (score 105.7)
  btuB2 (PST_1289): Outer membrane vitamin B12 receptor BtuB
  btuM (PST_1290): Optional hypothetical component of the B12 transporter BtuM
  btuR (PST_1291): Cob(I)alamin adenosyltransferase (EC 2.5.1.17)
  cbiA (PST_1292): Cobyrinic acid A,C-diamide synthase
  bluB (PST_1293): Cobalamin biosynthesis protein BluB @ 5,6-dimethylbenzimidazole synthase, flavin destructase family
  btuF (PST_1294): Vitamin B12 ABC transporter, B12-binding component BtuF
  cbiB (PST_1295): Adenosylcobinamide-phosphate synthase
  cobD (PST_1296): L-threonine 3-O-phosphate decarboxylase (EC 4.1.1.81)
  cbiP (PST_1297): Cobyric acid synthase
  cobU (PST_1298): Adenosylcobinamide-phosphate guanylyltransferase (EC 2.7.7.62)
  cobT (PST_1299): Nicotinate-nucleotide--dimethylbenzimidazole phosphoribosyltransferase (EC 2.4.2.21)
  cobC (PST_1300): Alpha-ribazole-5'-phosphate phosphatase (EC 3.1.3.73)
  cobS (PST_1301): Cobalamin synthase
